EC 5.4.99.35: taraxerol synthase

Class: Isomerases (EC 5.-.-.-) > Intramolecular transferases (EC 5.4.-.-) > Transferring other groups (EC 5.4.99.-)
Reaction catalysed:
- (S)-2,3-epoxysqualene = taraxerol
Rhea reactions: (S)-2,3-epoxysqualene = taraxerol (RHEA:30431)
Comments:
- The enzyme gives taraxerol, beta-amyrin and lupeol in the ratio 70:17:13.
Pathways recorded on its proteins:
- Terpene metabolism (1)

Swiss-Prot proteins (2 in 2 organisms):
- Kalanchoe daigremontiana (Devil's backbone) (Bryophyllum daigremontianum): E2IUA6
- Rhizophora stylosa (Bakau) (Red mangrove): M2 (A8C981)
